Fatty acid biosynthesis in Trypanosoma cruzi (strain CL Brener)

Class: Lipid metabolism

Member: Fatty acid elongase 1, gene ELO1, UniProt Q4DUK7, EC 2.3.1.-
  an acyl-CoA + malonyl-CoA + H(+) => a 3-oxoacyl-CoA + CO2 + CoA [RHEA:50252]
  Location: Endoplasmic reticulum membrane; Multi-pass membrane protein
  Function: Involved in the synthesis of fatty acids (PubMed:37061002). Elongates C4 fatty acids (PubMed:37061002). Required for the normal mitochondrial function, energy metabolism and growth of epimastigotes (PubMed:37061002).
  Evidence for the pathway: curator inference
Member: Fatty acid elongase 2, gene ELO2, UniProt Q4DHY2, EC 2.3.1.-
  an acyl-CoA + malonyl-CoA + H(+) => a 3-oxoacyl-CoA + CO2 + CoA [RHEA:50252]
  Location: Endoplasmic reticulum membrane; Multi-pass membrane protein
  Evidence for the pathway: curator inference
Member: Fatty acid elongase 3, gene ELO3, UniProt Q4DHY3, EC 2.3.1.-
  an acyl-CoA + malonyl-CoA + H(+) => a 3-oxoacyl-CoA + CO2 + CoA [RHEA:50252]
  Location: Endoplasmic reticulum membrane; Multi-pass membrane protein
  Evidence for the pathway: curator inference
